Mechanism by which CYB561 regulates breast cancer progression
Oncoprotein CYB561, acting in IRE1-XBP1-SREBF1 and FAK-ERK pathway, promotes breast cancer lipogenesis and progression. Xiaochen Yang, et al. Cell Death Discov. 2026;12(NA). PMC13184095, F10

In breast cancer, highly expressed CYB561 promotes tumor progression by interacting with IRE1 to activate the IRE1/XBP1/SREBF1 axis, while concurrently stimulating the FAK/ERK signaling pathway. These mechanisms collectively drive lipid metabolic reprogramming, enhance tumor cell survival, proliferation, migration, invasion, and epithelial–mesenchymal transition

Possible Homo sapiens genes, matched automatically to the figure's text: CYB561, XBP1, SREBF1, FASN, SCD
